MNXR177160: RXN-8297.c

Reaction: 1-18:2-2-16:1-monogalactosyldiacylglycerol = 1-18:3-2-16:1-monogalactosyldiacylglycerol
Not balanced or not checked.
Compounds:
- 1-18:2-2-16:1-monogalactosyldiacylglycerol (MNXM6593; metacycM:CPD-8075), C43H76O10, charge 0, SMILES CCCCC/C=C\C/C=C/CCCCCCCC(=O)OC[C@H](CO[C@@H]1O[C@H](CO)[C@H](O)[C@H](O)[C@H]1O)OC(=O)CCCCC/C=C\CCCCCCCC
- 1-18:3-2-16:1-monogalactosyldiacylglycerol (MNXM7980; metacycM:CPD-8076), C43H74O10, charge 0, SMILES CC/C=C\C/C=C\C/C=C\CCCCCCCC(=O)OC[C@H](CO[C@@H]1O[C@H](CO)[C@H](O)[C@H](O)[C@H]1O)OC(=O)CCCCC/C=C\CCCCCCCC
EC numbers: 1.14.99.-

The same reaction in each source database:
- ModelSEED rxn24767 (RXN-8297.c): 1-(9Z,12Z-octadecadienoyl)-2-(7Z-hexadecenoyl)-3-O-beta-D-galactosyl-sn-glycerol = 2 H+ + 1-(9Z,12Z,15Z-octadecatrienoyl)-2-(7Z-hexadecenoyl)-3-O-beta-D-galactosyl-sn-glycerol
- ModelSEED rxn24768 (RXN-8297.d): 1-(9Z,12Z-octadecadienoyl)-2-(7Z-hexadecenoyl)-3-O-beta-D-galactosyl-sn-glycerol = 2 H+ + 1-(9Z,12Z,15Z-octadecatrienoyl)-2-(7Z-hexadecenoyl)-3-O-beta-D-galactosyl-sn-glycerol
- ModelSEED rxn33759 (RXN-8297; rxn1331_r): 1-(9Z,12Z-octadecadienoyl)-2-(7Z-hexadecenoyl)-3-O-beta-D-galactosyl-sn-glycerol = 2 H+ + 1-(9Z,12Z,15Z-octadecatrienoyl)-2-(7Z-hexadecenoyl)-3-O-beta-D-galactosyl-sn-glycerol
